# 4-O-(beta-L-Arabinofuranosyl)-(2S,4S)-4-hydroxyproline
KEGG compound C20706

[Properties]
- Formula: C10H17NO7
- Exact mass: 263.1005
- Mol weight: 263.24

[Reactions]
- 4-O-(beta-L-Arabinofuranosyl-(1->2)-beta-L-arabinofuranosyl-(1->2)-beta-L-arabinofuranosyl)-(2S,4S)-4-hydroxyproline + H2O <=> 4-O-(beta-L-Arabinofuranosyl)-(2S,4S)-4-hydroxyproline + beta-L-Arabinofuranosyl-(1->2)-beta-L-arabinofuranose (R10579, EC 3.2.1.187)

[Cross-references]
- PubChem: 254741175
